Organism: Frankia alni (strain DSM 45986 / CECT 9034 / ACN14a)

Sub-pathway: L-isoleucine from 2-oxobutanoate
Step 2 of 4: Ketol-acid reductoisomerase (NADP(+)), gene ilvC (FRAAL5849), UniProt Q0RDI8, EC 1.1.1.86
  (2R)-2,3-dihydroxy-3-methylbutanoate + NADP(+) = (2S)-2-acetolactate + NADPH + H(+) [RHEA:22068]
  (2R,3R)-2,3-dihydroxy-3-methylpentanoate + NADP(+) = (S)-2-ethyl-2-hydroxy-3-oxobutanoate + NADPH + H(+) [RHEA:13493]
  Cofactors: Mg(2+)
  Evidence for the pathway: by sequence model

Pathway: L-isoleucine biosynthesis (amino-acid biosynthesis) in Frankia alni (strain DSM 45986 / CECT 9034 / ACN14a).
